Subunit: ADH1B
Organism: Homo sapiens

Complexes listed under this subunit:
1. ADH1B x2 [PDB; PDB:1hsz, PDB:1u3u, PDB:3hud, PDB:1htb, PDB:1u3v, PDB:1deh, PDB:1hdy, PDB:1hdz]